Pathway: GMP biosynthesis
Organism: Pasteurella multocida (strain Pm70)

Class: Purine metabolism

Sub-pathway: GMP from XMP (L-Gln route)
Step 1 of 1: GMP synthase [glutamine-hydrolyzing], gene guaA (PM0293), UniProt Q9CNX8, EC 6.3.5.2
  XMP + L-glutamine + ATP + H2O = GMP + L-glutamate + AMP + diphosphate + 2 H(+) [RHEA:11680]
  Function: Catalyzes the synthesis of GMP from XMP.
  Evidence for the pathway: by sequence model
